coumarin
Callithrix jacchus, Comparative Toxicogenomics Database, MeSH C030123

Interactions in context:
- CYP2F1 protein results in increased hydroxylation of coumarin (PMID 28689458)
